Mat1a (MGI:MGI:88017)
Organism: Mus musculus
Type: Gene Ontology causal activity model

Annotated activities:
- Mat1a has methionine adenosyltransferase activity [author statement supported by traceable reference: PMID 8314764]